MNXR180680: Electron transfer flavoprotein

Reaction: FADH2 + Electron transfer flavoprotein oxidized = Electron transfer flavoprotein reduced + FAD
Not balanced or not checked.
Compounds:
- FADH2 (MNXM1105762; chebi:58307), C27H33N9O15P2, charge -2, SMILES CC1=CC2=C(C=C1C)N(C[C@H](O)[C@H](O)[C@H](O)COP(=O)([O-])OP(=O)([O-])OC[C@H]1O[C@@H](N3C=NC4=C3N=CN=C4N)[C@H](O)[C@@H]1O)C1=C(N2)C(=O)NC(=O)N1
- Electron transfer flavoprotein oxidized (MNXM11479; biggM:etfox)
- Electron transfer flavoprotein reduced (MNXM11480; biggM:etfrd)
- FAD (MNXM1364149; chebi:57692), C27H33N9O15P2, charge 0, SMILES CC1=CC2=C(C=C1C)N(C[C@H](O)[C@H](O)[C@H](O)COP(=O)(O)OP(=O)(O)OC[C@H]1O[C@@H](N3C=NC4=C3N=CN=C4N)[C@H](O)[C@@H]1O)C1=NC(=O)NC(=O)C1=N2

The same reaction in each source database:
- BiGG ETF (Electron transfer flavoprotein): Flavin adenine dinucleotide oxidized + Electron transfer flavoprotein reduced = Flavin adenine dinucleotide reduced + Electron transfer flavoprotein oxidized
- ModelSEED rxn34657 (electron transfer flavoprotein; R_ETF): FADH2 + Electron transfer flavoprotein oxidized = FAD + 3 H+ + Electron transfer flavoprotein reduced
